Epiblast cells
Organism: Homo sapiens
Source: PanglaoDB, cell type

Members (18):
BCL11A, CDH1, CLDN6, CLDN7, CRIPTO, CRMP1, CXCL12, DPYSL5, EPCAM, ERAS, INA, LEF1, MFAP2, NANOG, O35622, POU5F1, SLC35D3, SOX11